Data on one enzyme class from the literature (BRENDA) (part 9 of 11)
Reaction: cyclobutadipyrimidine (in DNA) = 2 pyrimidine residues (in DNA)
Natural substrates and products in Neisseria gonorrhoeae: PhrB does not function as a photolyase [Cahoon 2011]
Function in Neisseria gonorrhoeae: evolution (the PhrB sequence is conserved in both pathogenic and commensal Neisseria species but shares little identity to other bacterial species, phylogenetic analysis, overview. The gonococcal PhrB gene is not a functional orthologue of the Escherichia coli PhrB) [Cahoon 2011]; malfunction (loss of phrB does not result in a mutator phenotype. A Neisseria gonorrhoeae phrB mutant has a reduced colony size that is not a result of a growth defect and the mutant cells exhibit an altered morphology. Although the phrB mutant exhibits increased sensitivity to oxidative killing, it shows increased survival on media containing nalidixic acid or rifampicin, but does not have an increased mutation rate with these antibiotics or spectinomycin and kasugamycin. The phrB mutant shows increased negative DNA supercoiling, but while the protein bound double-stranded DNA, it does not express topoisomerase activity. The Neisseria gonorrhoeae phrB cannot complement an Escherichia coli phrB mutant strain CSR603, and the Neisseria gonorrhoeae phrB mutant is not more sensitive to UV irradiation, independent of visible light exposure, phenotype, overview) [Cahoon 2011]; physiological function (the enzyme PhrB has a role in maintaining DNA supercoiling that is important for normal cell physiology) [Cahoon 2011]
Cloning in Neisseria gonorrhoeae: gene phrB, recombinant expression in Escherichia coli enzyme-deficient mutant strain CSR603. The Neisseria gonorrhoeae phrB cannot complement an Escherichia coli phrB mutant strain CSR603 [Cahoon 2011]
Function in Hordeum vulgare: physiological function (in plants, CPD photolyase activity is a crucial factor for determining UVB sensitivity) [Teranishi 2013]
Source tissue in Hordeum vulgare: leaf [Teranishi 2013]
Post-translational modification in Hordeum vulgare: no phosphoprotein [Teranishi 2013]
Subunits in Hordeum vulgare: x * 54000, unphosphorylated enzyme, SDS-PAGE [Teranishi 2013]
Molecular weight in Hordeum vulgare: 54000 Da (x * 54000, unphosphorylated enzyme, SDS-PAGE) [Teranishi 2013]
Purification in Hordeum vulgare: native enzyme from leaves, purification under dim red light, by UV-damaged DNA affinity batch method and dialysis [Teranishi 2013]
Substrates and products in Photobacterium angustum S14: cyclobutadipyrimidine in DNA -> ? [Matallana-Surget 2009]
Function in Photobacterium angustum S14: physiological function (photolyase may function to facilitate DNA repair during UVB exposure. Increased resistance of Photobacterium angustum as compared to Sphingopyxis alaskensis under high UVB doses results from a UVB-induction of CPD photolyase(s) that may directly repair DNA damage and/or act indirectly by enhancing the rate of nucleotide excision repair. Presence of 3 genes coding for DNA photolyase type I enzymes in Photobacterium angustum compared to only 1 for Sphingopyxis alaskensis. Photoresistance strategy may involve a capacity to utilize 3 distinct gene products, including the UVB-induced overexpression of the gene(s). Photolyase activity not only leads to the repair of DNA through a photochemical process, but may also enhance the efficiency of nucleotide excision repair, which is far more efficient in Photobacterium angustum than in Sphingopyxis alaskensis) [Matallana-Surget 2009]
Expression in Photobacterium angustum S14: up-regulated (by UVB-induction) [Matallana-Surget 2009]
Substrates and products in Sphingopyxis alaskensis RB2256: cyclobutadipyrimidine in DNA -> ? [Matallana-Surget 2009]
Function in Sphingopyxis alaskensis RB2256: physiological function (photolyase may function to facilitate DNA repair during UVB exposure. Increased resistance of Photobacterium angustum as compared to Sphingopyxis alaskensis under high UVB doses results from a UVB-induction of CPD photolyase(s) that may directly repair DNA damage and/or act indirectly by enhancing the rate of nucleotide excision repair. Presence of three genes coding for DNA photolyase type I enzymes in Photobacterium angustum compared to only one for Sphingopyxis alaskensis. Photolyase activity not only leads to the repair of DNA through a photochemical process, but may also enhance the efficiency of nucleotide excision repair, which is far more efficient in Photobacterium angustum than in Sphingopyxis alaskensis) [Matallana-Surget 2009]
Expression in Sphingopyxis alaskensis RB2256: up-regulated (by UVB-induction) [Matallana-Surget 2009]
Expression in Sterechinus neumayeri: up-regulated (expression of photolyase and induction in response to in situ exposure of embryos to UV-R. Induction of photolyase in response to greater ambient UV-R such as shallower water depths or sea ice-free regions) [Isely 2009]
Source tissue in Sterechinus neumayeri: egg (fertilized eggs) [Isely 2009]; embryo [Isely 2009]; gonad [Isely 2009]; larva (blastula, prism and pluteus stage larvae) [Isely 2009]; ovary [Isely 2009]
Natural substrates and products in Alkalihalophilus pseudofirmus: cyclobutadipyrimidine (in DNA) -> 2 pyrimidine residues (in DNA) [Vechtomova 2020]
Cofactors in Alkalihalophilus pseudofirmus: FAD [Vechtomova 2020]
Function in Alkalihalophilus pseudofirmus: physiological function (the enzyme repairs DNA damage caused by UV-B radiation by exposure to UV-A/blue light simultaneously or subsequently) [Vechtomova 2020]
Natural substrates and products in Amborella trichopoda: cyclobutadipyrimidine (in DNA) -> 2 pyrimidine residues (in DNA) [Vechtomova 2020]
Cofactors in Amborella trichopoda: FAD [Vechtomova 2020]
Function in Amborella trichopoda: physiological function (the enzyme repairs DNA damage caused by UV-B radiation by exposure to UV-A/blue light simultaneously or subsequently) [Vechtomova 2020]
Natural substrates and products in Anolis carolinensis: cyclobutadipyrimidine (in DNA) -> 2 pyrimidine residues (in DNA) [Vechtomova 2020]
Cofactors in Anolis carolinensis: FAD [Vechtomova 2020]
Function in Anolis carolinensis: physiological function (the enzyme repairs DNA damage caused by UV-B radiation by exposure to UV-A/blue light simultaneously or subsequently) [Vechtomova 2020]
Natural substrates and products in Anopheles gambiae: cyclobutadipyrimidine (in DNA) -> 2 pyrimidine residues (in DNA) [Vechtomova 2020]
Cofactors in Anopheles gambiae: FAD [Vechtomova 2020]
Function in Anopheles gambiae: physiological function (the enzyme repairs DNA damage caused by UV-B radiation by exposure to UV-A/blue light simultaneously or subsequently) [Vechtomova 2020]
Natural substrates and products in Candidatus Solibacter usitatus: cyclobutadipyrimidine (in DNA) -> 2 pyrimidine residues (in DNA) [Vechtomova 2020]
Cofactors in Candidatus Solibacter usitatus: FAD [Vechtomova 2020]
Function in Candidatus Solibacter usitatus: physiological function (the enzyme repairs DNA damage caused by UV-B radiation by exposure to UV-A/blue light simultaneously or subsequently) [Vechtomova 2020]
Natural substrates and products in Chlorobium phaeobacteroides: cyclobutadipyrimidine (in DNA) -> 2 pyrimidine residues (in DNA) [Vechtomova 2020]
Cofactors in Chlorobium phaeobacteroides: FAD [Vechtomova 2020]
Function in Chlorobium phaeobacteroides: physiological function (the enzyme repairs DNA damage caused by UV-B radiation by exposure to UV-A/blue light simultaneously or subsequently) [Vechtomova 2020]
Natural substrates and products in Daphnia pulex: cyclobutadipyrimidine (in DNA) -> 2 pyrimidine residues (in DNA) [Vechtomova 2020]
Cofactors in Daphnia pulex: FAD [Vechtomova 2020]
Function in Daphnia pulex: physiological function (the enzyme repairs DNA damage caused by UV-B radiation by exposure to UV-A/blue light simultaneously or subsequently) [Vechtomova 2020]
Natural substrates and products in Desulfohalobium retbaense: cyclobutadipyrimidine (in DNA) -> 2 pyrimidine residues (in DNA) [Vechtomova 2020]
Cofactors in Desulfohalobium retbaense: FAD [Vechtomova 2020]
Function in Desulfohalobium retbaense: physiological function (the enzyme repairs DNA damage caused by UV-B radiation by exposure to UV-A/blue light simultaneously or subsequently) [Vechtomova 2020]
Natural substrates and products in Fervidobacterium nodosum: cyclobutadipyrimidine (in DNA) -> 2 pyrimidine residues (in DNA) [Vechtomova 2020]
Cofactors in Fervidobacterium nodosum: FAD [Vechtomova 2020]
Function in Fervidobacterium nodosum: physiological function (the enzyme repairs DNA damage caused by UV-B radiation by exposure to UV-A/blue light simultaneously or subsequently) [Vechtomova 2020]
Natural substrates and products in Ficedula albicollis: cyclobutadipyrimidine (in DNA) -> 2 pyrimidine residues (in DNA) [Vechtomova 2020]
Cofactors in Ficedula albicollis: FAD [Vechtomova 2020]
Function in Ficedula albicollis: physiological function (the enzyme repairs DNA damage caused by UV-B radiation by exposure to UV-A/blue light simultaneously or subsequently) [Vechtomova 2020]
Natural substrates and products in Leishmania major: cyclobutadipyrimidine (in DNA) -> 2 pyrimidine residues (in DNA) [Vechtomova 2020]
Cofactors in Leishmania major: FAD [Vechtomova 2020]
Function in Leishmania major: physiological function (the enzyme repairs DNA damage caused by UV-B radiation by exposure to UV-A/blue light simultaneously or subsequently) [Vechtomova 2020]
Natural substrates and products in Lottia gigantea: cyclobutadipyrimidine (in DNA) -> 2 pyrimidine residues (in DNA) [Vechtomova 2020]
Cofactors in Lottia gigantea: FAD [Vechtomova 2020]
Function in Lottia gigantea: physiological function (the enzyme repairs DNA damage caused by UV-B radiation by exposure to UV-A/blue light simultaneously or subsequently) [Vechtomova 2020]
Natural substrates and products in Methanohalophilus mahii: cyclobutadipyrimidine (in DNA) -> 2 pyrimidine residues (in DNA) [Vechtomova 2020]
Cofactors in Methanohalophilus mahii: FAD [Vechtomova 2020]
Function in Methanohalophilus mahii: physiological function (the enzyme repairs DNA damage caused by UV-B radiation by exposure to UV-A/blue light simultaneously or subsequently) [Vechtomova 2020]
Natural substrates and products in Micromonas commoda: cyclobutadipyrimidine (in DNA) -> 2 pyrimidine residues (in DNA) [Vechtomova 2020]
Cofactors in Micromonas commoda: FAD [Vechtomova 2020]
Function in Micromonas commoda: physiological function (the enzyme repairs DNA damage caused by UV-B radiation by exposure to UV-A/blue light simultaneously or subsequently) [Vechtomova 2020]
Natural substrates and products in Monodelphis domestica: cyclobutadipyrimidine (in DNA) -> 2 pyrimidine residues (in DNA) [Vechtomova 2020]
Cofactors in Monodelphis domestica: FAD [Vechtomova 2020]
Function in Monodelphis domestica: physiological function (the enzyme repairs DNA damage caused by UV-B radiation by exposure to UV-A/blue light simultaneously or subsequently) [Vechtomova 2020]
Natural substrates and products in myxoma virus: cyclobutadipyrimidine (in DNA) -> 2 pyrimidine residues (in DNA) [Vechtomova 2020]
Cofactors in myxoma virus: FAD [Vechtomova 2020]
Function in myxoma virus: physiological function (the enzyme repairs DNA damage caused by UV-B radiation by exposure to UV-A/blue light simultaneously or subsequently) [Vechtomova 2020]
Natural substrates and products in Natronomonas pharaonis: cyclobutadipyrimidine (in DNA) -> 2 pyrimidine residues (in DNA) [Vechtomova 2020]
Cofactors in Natronomonas pharaonis: FAD [Vechtomova 2020]
Function in Natronomonas pharaonis: physiological function (the enzyme repairs DNA damage caused by UV-B radiation by exposure to UV-A/blue light simultaneously or subsequently) [Vechtomova 2020]
Natural substrates and products in Nematostella vectensis: cyclobutadipyrimidine (in DNA) -> 2 pyrimidine residues (in DNA) [Vechtomova 2020]
Cofactors in Nematostella vectensis: FAD [Vechtomova 2020]
Function in Nematostella vectensis: physiological function (the enzyme repairs DNA damage caused by UV-B radiation by exposure to UV-A/blue light simultaneously or subsequently) [Vechtomova 2020]
Natural substrates and products in Oryzias latipes: cyclobutadipyrimidine (in DNA) -> 2 pyrimidine residues (in DNA) [Vechtomova 2020]
Cofactors in Oryzias latipes: FAD [Vechtomova 2020]
Function in Oryzias latipes: physiological function (the enzyme repairs DNA damage caused by UV-B radiation by exposure to UV-A/blue light simultaneously or subsequently) [Vechtomova 2020]
Natural substrates and products in Picrophilus oshimae: cyclobutadipyrimidine (in DNA) -> 2 pyrimidine residues (in DNA) [Vechtomova 2020]
Cofactors in Picrophilus oshimae: FAD [Vechtomova 2020]
Function in Picrophilus oshimae: physiological function (the enzyme repairs DNA damage caused by UV-B radiation by exposure to UV-A/blue light simultaneously or subsequently) [Vechtomova 2020]
Natural substrates and products in Platynereis dumerilii: cyclobutadipyrimidine (in DNA) -> 2 pyrimidine residues (in DNA) [Vechtomova 2020]
Cofactors in Platynereis dumerilii: FAD [Vechtomova 2020]
Function in Platynereis dumerilii: physiological function (the enzyme repairs DNA damage caused by UV-B radiation by exposure to UV-A/blue light simultaneously or subsequently) [Vechtomova 2020]
Natural substrates and products in Polynucleobacter asymbioticus: cyclobutadipyrimidine (in DNA) -> 2 pyrimidine residues (in DNA) [Vechtomova 2020]
Cofactors in Polynucleobacter asymbioticus: FAD [Vechtomova 2020]
Function in Polynucleobacter asymbioticus: physiological function (the enzyme repairs DNA damage caused by UV-B radiation by exposure to UV-A/blue light simultaneously or subsequently) [Vechtomova 2020]
Natural substrates and products in Rhodobacter capsulatus: cyclobutadipyrimidine (in DNA) -> 2 pyrimidine residues (in DNA) [Vechtomova 2020]
Cofactors in Rhodobacter capsulatus: FAD [Vechtomova 2020]
Function in Rhodobacter capsulatus: physiological function (the enzyme repairs DNA damage caused by UV-B radiation by exposure to UV-A/blue light simultaneously or subsequently) [Vechtomova 2020]
Natural substrates and products in Rhodopirellula baltica: cyclobutadipyrimidine (in DNA) -> 2 pyrimidine residues (in DNA) [Vechtomova 2020]
Cofactors in Rhodopirellula baltica: FAD [Vechtomova 2020]
Function in Rhodopirellula baltica: physiological function (the enzyme repairs DNA damage caused by UV-B radiation by exposure to UV-A/blue light simultaneously or subsequently) [Vechtomova 2020]
Natural substrates and products in Roseiflexus sp. RS-1: cyclobutadipyrimidine (in DNA) -> 2 pyrimidine residues (in DNA) [Vechtomova 2020]
Cofactors in Roseiflexus sp. RS-1: FAD [Vechtomova 2020]
Function in Roseiflexus sp. RS-1: physiological function (the enzyme repairs DNA damage caused by UV-B radiation by exposure to UV-A/blue light simultaneously or subsequently) [Vechtomova 2020]
Natural substrates and products in Rubrobacter xylanophilus: cyclobutadipyrimidine (in DNA) -> 2 pyrimidine residues (in DNA) [Vechtomova 2020]
Cofactors in Rubrobacter xylanophilus: FAD [Vechtomova 2020]
Function in Rubrobacter xylanophilus: physiological function (the enzyme repairs DNA damage caused by UV-B radiation by exposure to UV-A/blue light simultaneously or subsequently) [Vechtomova 2020]
Natural substrates and products in Salinibacter ruber: cyclobutadipyrimidine (in DNA) -> 2 pyrimidine residues (in DNA) [Vechtomova 2020]
Cofactors in Salinibacter ruber: FAD [Vechtomova 2020]
Function in Salinibacter ruber: physiological function (the enzyme repairs DNA damage caused by UV-B radiation by exposure to UV-A/blue light simultaneously or subsequently) [Vechtomova 2020]
Natural substrates and products in Selaginella moellendorffii: cyclobutadipyrimidine (in DNA) -> 2 pyrimidine residues (in DNA) [Vechtomova 2020]
Cofactors in Selaginella moellendorffii: FAD [Vechtomova 2020]
Function in Selaginella moellendorffii: physiological function (the enzyme repairs DNA damage caused by UV-B radiation by exposure to UV-A/blue light simultaneously or subsequently) [Vechtomova 2020]
Natural substrates and products in Strongylocentrotus purpuratus: cyclobutadipyrimidine (in DNA) -> 2 pyrimidine residues (in DNA) [Vechtomova 2020]
Cofactors in Strongylocentrotus purpuratus: FAD [Vechtomova 2020]
Function in Strongylocentrotus purpuratus: physiological function (the enzyme repairs DNA damage caused by UV-B radiation by exposure to UV-A/blue light simultaneously or subsequently) [Vechtomova 2020]
Natural substrates and products in Synechococcus sp.: cyclobutadipyrimidine (in DNA) -> 2 pyrimidine residues (in DNA) [Vechtomova 2020]
Cofactors in Synechococcus sp.: FAD [Vechtomova 2020]
Function in Synechococcus sp.: physiological function (the enzyme repairs DNA damage caused by UV-B radiation by exposure to UV-A/blue light simultaneously or subsequently) [Vechtomova 2020]
Natural substrates and products in Synechocystis sp. PCC 6803: cyclobutadipyrimidine (in DNA) -> 2 pyrimidine residues (in DNA) [Vechtomova 2020]
Cofactors in Synechocystis sp. PCC 6803: FAD [Vechtomova 2020]
Function in Synechocystis sp. PCC 6803: physiological function (the enzyme repairs DNA damage caused by UV-B radiation by exposure to UV-A/blue light simultaneously or subsequently) [Vechtomova 2020]
Natural substrates and products in Takifugu rubripes: cyclobutadipyrimidine (in DNA) -> 2 pyrimidine residues (in DNA) [Vechtomova 2020]
Cofactors in Takifugu rubripes: FAD [Vechtomova 2020]
Function in Takifugu rubripes: physiological function (the enzyme repairs DNA damage caused by UV-B radiation by exposure to UV-A/blue light simultaneously or subsequently) [Vechtomova 2020]
Natural substrates and products in Vibrio cholerae: cyclobutadipyrimidine (in DNA) -> 2 pyrimidine residues (in DNA) [Vechtomova 2020]
Cofactors in Vibrio cholerae: FAD [Vechtomova 2020]
Function in Vibrio cholerae: physiological function (the enzyme repairs DNA damage caused by UV-B radiation by exposure to UV-A/blue light simultaneously or subsequently) [Vechtomova 2020]
Natural substrates and products in Bipolaris oryzae: cyclobutadipyrimidine in DNA -> pyrimidine residues in DNA (DNA repair enzyme can absorb blue/ultraviolet A light as energy and split a pyrimidine dimer induced by ultraviolet radiation. PHR1 gene encodes a functional photolyase. The PHR1 transcripts are specifically enhanced by near-ultraviolet radiation (300-400 nm) and by sunlight) [Kihara 2004]
Substrates and products in Bipolaris oryzae: cyclobutadipyrimidine in DNA -> pyrimidine residues in DNA [Moriwaki 2008]
Cofactors in Bipolaris oryzae: FADH2 [Moriwaki 2008]
Activators (+) in Bipolaris oryzae: blue-light regulator 2 (the blue-light regulator 2 gene is involved in near-ultraviolet radiation-enhanced PHR1 gene expression) [Moriwaki 2008]
Substrates and products in Cytobacillus firmus: cyclobutadipyrimidine in DNA -> pyrimidine residues in DNA [Malhotra 1994]
Cofactors in Cytobacillus firmus: FADH2 (enzyme contains FAD) [Malhotra 1994]
Activators (+) in Cytobacillus firmus: 5,10-methenyltetrahydrofolic acid (cofactor) [Malhotra 1994]
Cloning in Cytobacillus firmus: overexpression in Escherichia coli [Malhotra 1994]
Specific activity in Cereibacter sphaeroides: specific activity is shown by an enhanced survival rate of wildtype Rhodobacter sphaeroides (53%) cells compared to deltaphrA cells (3%) after exposure to UV light. A complementation by plasmid-borne phrA restores photoreactivation properties and increases the survival rate of the deletion mutant 14fold [Hendrischk 2007]
Source tissue in Cereibacter sphaeroides: expression of phrA is upregulated in response to light. Furthermore, it is shown that singlet oxygen and hydrogen peroxide dependent signals are transmitted by the sigmaE factor and the anti-sigmaE factor ChrR affecting phrA expression, while superoxide anions do not stimulate phrA expression [Hendrischk 2007]
Variants in Cereibacter sphaeroides: deltaphrA (Rhodobacter sphaeroides mutant cells lacking the PhrA gene show a significant reduced survival rate after UV-illumination) [Hendrischk 2007]
Cloning in Cereibacter sphaeroides: genome of the facultatively photosynthetic bacterium Rhodobacter sphaeroides encodes three proteins of the photolyase/cryptochrome family. It is shown that phrA (RSP2143) encodes a functional photolyase, which is an enzyme that repairs UV radiation-induced DNA damage in a blue light dependent manner [Hendrischk 2007]

Enzyme: EC 4.1.99.3: deoxyribodipyrimidine photo-lyase.
Protein in Neisseria gonorrhoeae: NGO_1707 (Q5F659) (gene phrB or NGO1707) [Cahoon 2011]
Names used in Neisseria gonorrhoeae: photolyase orthologue [Cahoon 2011]; PhrB [Cahoon 2011]; PhrB orthologue [Cahoon 2011]
Protein in Hordeum vulgare: F2E786 [Teranishi 2013]
Names used in Hordeum vulgare: CPD photolyase [Teranishi 2013]; cyclobutane pyrimidine dimer photolyase [Teranishi 2013]
Protein in Photobacterium angustum S14: studied in [Matallana-Surget 2009]
Names used in Photobacterium angustum S14: CPD photolyase [Matallana-Surget 2009]; deoxyribodipyrimidine photolyase type I enzyme [Matallana-Surget 2009]; DNA photolyase type I enzyme [Matallana-Surget 2009]; photolyase I [Matallana-Surget 2009]
Protein in Sphingopyxis alaskensis RB2256: studied in [Matallana-Surget 2009]
Names used in Sphingopyxis alaskensis RB2256: CPD photolyase [Matallana-Surget 2009]; deoxyribodipyrimidine photolyase type I enzyme [Matallana-Surget 2009]; DNA photolyase type I enzyme [Matallana-Surget 2009]; photolyase I [Matallana-Surget 2009]
Protein in Sterechinus neumayeri: C1KCD0 [Isely 2009]
Names used in Sterechinus neumayeri: photolyase [Isely 2009]
Protein in Alkalihalophilus pseudofirmus: phr (Q04449) [Vechtomova 2020]
Names used in Alkalihalophilus pseudofirmus: CPD photolyase [Vechtomova 2020]; cyclobutane pyrimidine dimer photolyase [Vechtomova 2020]; DNA photolyase [Vechtomova 2020]; PHR [Vechtomova 2020]
Protein in Amborella trichopoda: AMTR_s00041p00085460 (W1PZ56) [Vechtomova 2020]
Names used in Amborella trichopoda: CPD photolyase [Vechtomova 2020]; cyclobutane pyrimidine dimer photolyase [Vechtomova 2020]; DNA photolyase [Vechtomova 2020]; PHR [Vechtomova 2020]
Protein in Anolis carolinensis: LOC100567162 (H9G6X4) [Vechtomova 2020]
Names used in Anolis carolinensis: CPD photolyase [Vechtomova 2020]; cyclobutane pyrimidine dimer photolyase [Vechtomova 2020]; DNA photolyase [Vechtomova 2020]; PHR [Vechtomova 2020]
Protein in Anopheles gambiae: 1274733 (Q7Q9T5) [Vechtomova 2020]
Names used in Anopheles gambiae: CPD photolyase [Vechtomova 2020]; cyclobutane pyrimidine dimer photolyase [Vechtomova 2020]; DNA photolyase [Vechtomova 2020]; PHR [Vechtomova 2020]
Protein in Candidatus Solibacter usitatus: Q01RX5 [Vechtomova 2020]
Names used in Candidatus Solibacter usitatus: CPD photolyase [Vechtomova 2020]; cyclobutane pyrimidine dimer photolyase [Vechtomova 2020]; DNA photolyase [Vechtomova 2020]; PHR [Vechtomova 2020]
Protein in Chlorobium phaeobacteroides: Cpha266_1961 (A1BHU7) [Vechtomova 2020]
Names used in Chlorobium phaeobacteroides: CPD photolyase [Vechtomova 2020]; cyclobutane pyrimidine dimer photolyase [Vechtomova 2020]; DNA photolyase [Vechtomova 2020]; PHR [Vechtomova 2020]
Protein in Daphnia pulex: PL2 (E9HAM9) [Vechtomova 2020]
Names used in Daphnia pulex: CPD photolyase [Vechtomova 2020]; cyclobutane pyrimidine dimer photolyase [Vechtomova 2020]; DNA photolyase [Vechtomova 2020]; PHR [Vechtomova 2020]
Protein in Desulfohalobium retbaense: Dret_1321 (C8X2G2) [Vechtomova 2020]
Names used in Desulfohalobium retbaense: CPD photolyase [Vechtomova 2020]; cyclobutane pyrimidine dimer photolyase [Vechtomova 2020]; DNA photolyase [Vechtomova 2020]; PHR [Vechtomova 2020]
Protein in Fervidobacterium nodosum: Fnod_1383 (A7HMU7) [Vechtomova 2020]
Names used in Fervidobacterium nodosum: CPD photolyase [Vechtomova 2020]; cyclobutane pyrimidine dimer photolyase [Vechtomova 2020]; DNA photolyase [Vechtomova 2020]; PHR [Vechtomova 2020]
Protein in Ficedula albicollis: LOC101811072 (U3JYH0) [Vechtomova 2020]
Names used in Ficedula albicollis: CPD photolyase [Vechtomova 2020]; cyclobutane pyrimidine dimer photolyase [Vechtomova 2020]; DNA photolyase [Vechtomova 2020]; PHR [Vechtomova 2020]
Protein in Leishmania major: LMJF_33_0470 (Q4Q4G2) [Vechtomova 2020]
Names used in Leishmania major: CPD photolyase [Vechtomova 2020]; cyclobutane pyrimidine dimer photolyase [Vechtomova 2020]; DNA photolyase [Vechtomova 2020]; PHR [Vechtomova 2020]
Protein in Lottia gigantea: LOTGIDRAFT_125833 (V4A167) [Vechtomova 2020]
Names used in Lottia gigantea: CPD photolyase [Vechtomova 2020]; cyclobutane pyrimidine dimer photolyase [Vechtomova 2020]; DNA photolyase [Vechtomova 2020]; PHR [Vechtomova 2020]
Protein in Methanohalophilus mahii: Mmah_0410 (D5E9U1) [Vechtomova 2020]
Names used in Methanohalophilus mahii: CPD photolyase [Vechtomova 2020]; cyclobutane pyrimidine dimer photolyase [Vechtomova 2020]; DNA photolyase [Vechtomova 2020]; PHR [Vechtomova 2020]
Protein in Micromonas commoda: MICPUN_67761 (C1E8K0) [Vechtomova 2020]
Names used in Micromonas commoda: CPD photolyase [Vechtomova 2020]; cyclobutane pyrimidine dimer photolyase [Vechtomova 2020]; DNA photolyase [Vechtomova 2020]; PHR [Vechtomova 2020]
Protein in Monodelphis domestica: pOPC1 (Q28464) [Vechtomova 2020]
Names used in Monodelphis domestica: CPD photolyase [Vechtomova 2020]; cyclobutane pyrimidine dimer photolyase [Vechtomova 2020]; DNA photolyase [Vechtomova 2020]; PHR [Vechtomova 2020]
Protein in myxoma virus: m127L (Q9Q8H4) [Vechtomova 2020]
Names used in myxoma virus: CPD photolyase [Vechtomova 2020]; cyclobutane pyrimidine dimer photolyase [Vechtomova 2020]; DNA photolyase [Vechtomova 2020]; PHR [Vechtomova 2020]
Protein in Natronomonas pharaonis: phr3 (Q3ILY4) [Vechtomova 2020]
Names used in Natronomonas pharaonis: CPD photolyase [Vechtomova 2020]; cyclobutane pyrimidine dimer photolyase [Vechtomova 2020]; DNA photolyase [Vechtomova 2020]; PHR [Vechtomova 2020]
Protein in Nematostella vectensis: NEMVEDRAFT_v1g163561 (A7RWM4) [Vechtomova 2020]
Names used in Nematostella vectensis: CPD photolyase [Vechtomova 2020]; cyclobutane pyrimidine dimer photolyase [Vechtomova 2020]; DNA photolyase [Vechtomova 2020]; PHR [Vechtomova 2020]
Protein in Oryzias latipes: Q91186 [Vechtomova 2020]
Names used in Oryzias latipes: CPD photolyase [Vechtomova 2020]; cyclobutane pyrimidine dimer photolyase [Vechtomova 2020]; DNA photolyase [Vechtomova 2020]; PHR [Vechtomova 2020]
Protein in Picrophilus oshimae: Q6L055 [Vechtomova 2020]
Names used in Picrophilus oshimae: CPD photolyase [Vechtomova 2020]; cyclobutane pyrimidine dimer photolyase [Vechtomova 2020]; DNA photolyase [Vechtomova 2020]; PHR [Vechtomova 2020]
Protein in Platynereis dumerilii: A0A075F4M7 [Vechtomova 2020]
Names used in Platynereis dumerilii: CPD photolyase [Vechtomova 2020]; cyclobutane pyrimidine dimer photolyase [Vechtomova 2020]; DNA photolyase [Vechtomova 2020]; PHR [Vechtomova 2020]
Protein in Polynucleobacter asymbioticus: Pnuc_0241 (A4SVE8) [Vechtomova 2020]
Names used in Polynucleobacter asymbioticus: CPD photolyase [Vechtomova 2020]; cyclobutane pyrimidine dimer photolyase [Vechtomova 2020]; DNA photolyase [Vechtomova 2020]; PHR [Vechtomova 2020]
Protein in Rhodobacter capsulatus: phrB (D5APW6) [Vechtomova 2020]
Names used in Rhodobacter capsulatus: CPD photolyase [Vechtomova 2020]; cyclobutane pyrimidine dimer photolyase [Vechtomova 2020]; DNA photolyase [Vechtomova 2020]; PHR [Vechtomova 2020]
Protein in Rhodopirellula baltica: phr (Q7UFL3) [Vechtomova 2020]
Names used in Rhodopirellula baltica: CPD photolyase [Vechtomova 2020]; cyclobutane pyrimidine dimer photolyase [Vechtomova 2020]; DNA photolyase [Vechtomova 2020]; PHR [Vechtomova 2020]
Protein in Roseiflexus sp. RS-1: A5UYV1 [Vechtomova 2020]
Names used in Roseiflexus sp. RS-1: CPD photolyase [Vechtomova 2020]; cyclobutane pyrimidine dimer photolyase [Vechtomova 2020]; DNA photolyase [Vechtomova 2020]; PHR [Vechtomova 2020]
Protein in Rubrobacter xylanophilus: Rxyl_0663 (Q1AY95) [Vechtomova 2020]
Names used in Rubrobacter xylanophilus: CPD photolyase [Vechtomova 2020]; cyclobutane pyrimidine dimer photolyase [Vechtomova 2020]; DNA photolyase [Vechtomova 2020]; PHR [Vechtomova 2020]
Protein in Salinibacter ruber: phrB (Q2S3L9) [Vechtomova 2020]
Names used in Salinibacter ruber: CPD photolyase [Vechtomova 2020]; cyclobutane pyrimidine dimer photolyase [Vechtomova 2020]; DNA photolyase [Vechtomova 2020]; PHR [Vechtomova 2020]
Protein in Selaginella moellendorffii: SELMODRAFT_96351 (D8RLP2) [Vechtomova 2020]
Names used in Selaginella moellendorffii: CPD photolyase [Vechtomova 2020]; cyclobutane pyrimidine dimer photolyase [Vechtomova 2020]; DNA photolyase [Vechtomova 2020]; PHR [Vechtomova 2020]
Protein in Strongylocentrotus purpuratus: C1KCC9 [Vechtomova 2020]
Names used in Strongylocentrotus purpuratus: CPD photolyase [Vechtomova 2020]; cyclobutane pyrimidine dimer photolyase [Vechtomova 2020]; DNA photolyase [Vechtomova 2020]; PHR [Vechtomova 2020]
Protein in Synechococcus sp.: phr (P05327) [Vechtomova 2020]
Names used in Synechococcus sp.: CPD photolyase [Vechtomova 2020]; cyclobutane pyrimidine dimer photolyase [Vechtomova 2020]; DNA photolyase [Vechtomova 2020]; PHR [Vechtomova 2020]
Protein in Synechocystis sp. PCC 6803: phrA (Q55081) [Vechtomova 2020]
Names used in Synechocystis sp. PCC 6803: CPD photolyase [Vechtomova 2020]; cyclobutane pyrimidine dimer photolyase [Vechtomova 2020]; DNA photolyase [Vechtomova 2020]; PHR [Vechtomova 2020]
Protein in Takifugu rubripes: cpdp (H2TBM7) [Vechtomova 2020]
Names used in Takifugu rubripes: CPD photolyase [Vechtomova 2020]; cyclobutane pyrimidine dimer photolyase [Vechtomova 2020]; DNA photolyase [Vechtomova 2020]; PHR [Vechtomova 2020]
Protein in Vibrio cholerae: phrA (Q9KNA8) [Vechtomova 2020]
Names used in Vibrio cholerae: CPD photolyase [Vechtomova 2020]; cyclobutane pyrimidine dimer photolyase [Vechtomova 2020]; DNA photolyase [Vechtomova 2020]; PHR [Vechtomova 2020]
Protein in Bipolaris oryzae: studied in [Kihara 2004, Moriwaki 2008]
Names used in Bipolaris oryzae: photolyase [Kihara 2004, Moriwaki 2008]; PHR1 [Moriwaki 2008]
Protein in Cytobacillus firmus: studied in [Malhotra 1994, Lucas-Lledo 2009]
Names used in Cytobacillus firmus: CPD class I photolyase [Lucas-Lledo 2009]
Protein in Cereibacter sphaeroides: studied in [Hendrischk 2007]
Names used in Cereibacter sphaeroides: phrA [Hendrischk 2007]

References:
[Malhotra 1994] Malhotra, K.; Kim, S.T.; Sancar, A. Characterization of a medium wavelength type DNA photolyase: purification and properties of photolyase from Bacillus firmus (1994), Biochemistry, 33, 8712-8718.
[Kihara 2004] Kihara, J.; Moriwaki, A.; Matsuo, N.; Arase, S.; Honda, Y. Cloning, functional characterization, and near-ultraviolet radiation-enhanced expression of a photolyase gene (PHR1) from the phytopathogenic fungus Bipolaris oryzae (2004), Curr. Genet., 46, 37-46.
[Hendrischk 2007] Hendrischk, A.K.; Braatsch, S.; Glaeser, J.; Klug, G. The phrA gene of Rhodobacter sphaeroides encodes a photolyase and is regulated by singlet oxygen and peroxide in a sigma(E)-dependent manner (2007), Microbiology, 153, 1842-1851.
[Moriwaki 2008] Moriwaki, A.; Katsube, H.; Ueno, M.; Arase, S.; Kihara, J. Cloning and characterization of the BLR2, the homologue of the blue-light regulator of Neurospora crassa WC-2, in the phytopathogenic fungus Bipolaris oryzae (2008), Curr. Microbiol., 56, 115-121.
[Lucas-Lledo 2009] Lucas-Lledo, J.I.; Lynch, M. Evolution of mutation rates: phylogenomic analysis of the photolyase/cryptochrome family (2009), Mol. Biol. Evol., 26, 1143-1153.
[Matallana-Surget 2009] Matallana-Surget, S.; Douki, T.; Cavicchioli, R.; Joux, F. Remarkable resistance to UVB of the marine bacterium Photobacterium angustum explained by an unexpected role of photolyase (2009), Photochem. Photobiol. Sci., 8, 1313-1320.
[Isely 2009] Isely, N.; Lamare, M.; Marshall, C.; Barker, M. Expression of the DNA repair enzyme, photolyase, in developmental tissues and larvae, and in response to ambient UV-R in the Antarctic sea urchin Sterechinus neumayeri (2009), Photochem. Photobiol., 85, 1168-1176.
[Cahoon 2011] Cahoon, L.A.; Stohl, E.A.; Seifert, H.S. The Neisseria gonorrhoeae photolyase orthologue phrB is required for proper DNA supercoiling but does not function in photo-reactivation (2011), Mol. Microbiol., 79, 729-742.
[Teranishi 2013] Teranishi, M.; Nakamura, K.; Furukawa, H.; Hidema, J. Identification of a phosphorylation site in cyclobutane pyrimidine dimer photolyase of rice (2013), Plant Physiol. Biochem., 63, 24-29.
[Vechtomova 2020] Vechtomova, Y.L.; Telegina, T.A.; Kritsky, M.S. Evolution of proteins of the DNA photolyase/cryptochrome family (2020), Biochemistry, 85, S131-S153.